Organism: Mus musculus
Source: PhosphoSitePlus regulatory sites

Modified sites with a known effect (2):
- T90 phosphorylation: CHLAWINtPKKQGGL | domain AhpC-TSA | function: enzymatic activity, inhibited | PMID 38481805
- Y194 phosphorylation: DVNKSKEyFSKQK__ | domain 1-cysPrx_C | function: molecular association, regulation; enzymatic activity, inhibited | process: carcinogenesis, induced | protein binding: LOX (disrupted) | PMID 34389806

Protein: Prdx1 (peroxiredoxin 1)
Protein type: EC 1.11.1.15; Nuclear receptor co-regulator; Oxidoreductase
UniProt: P35700
